# neamine phosphoribosyltransferase
KEGG ortholog K13554
Symbol: btrL, neoM
EC: 2.4.2.49

Reactions catalysed
- 5-Phospho-alpha-D-ribose 1-diphosphate + Neamine <=> Diphosphate + 5''-Phosphoribostamycin (R08898)

Pathways
- Neomycin, kanamycin and gentamicin biosynthesis (map00524)
- Biosynthesis of secondary metabolites (map01110)

Functional classification
- Enzymes > 2. Transferases > 2.4  Glycosyltransferases > 2.4.2  Pentosyltransferases > 2.4.2.49  neamine phosphoribosyltransferase

References
- Kudo F et al. Extended sequence and functional analysis of the butirosin biosynthetic gene cluster in Bacillus circulans SANK 72073. J Antibiot (Tokyo) 58:373-9 (2005) PMID:16156513 [btrL]
- Kudo F et al. Biosynthesis of 2-deoxystreptamine by three crucial enzymes in Streptomyces fradiae NBRC 12773. J Antibiot (Tokyo) 58:766-74 (2005) PMID:16506694 [neoM]
- Kudo F and Eguchi T. Biosynthetic enzymes for the aminoglycosides butirosin and neomycin. Methods Enzymol 459:493-519 (2009) doi:10.1016/S0076-6879(09)04620-5
- Kudo F et al. Unique O-ribosylation in the biosynthesis of butirosin. Bioorg Med Chem 15:4360-8 (2007) doi:10.1016/j.bmc.2007.04.040
